EC 2.3.1 (BRENDA)
BRENDA pathways: lipid metabolism; lysine metabolism; palmitate biosynthesis; phenylpropanoid biosynthesis; threonine metabolism
KEGG pathways: Aminobenzoate degradation; Anthocyanin biosynthesis; Arginine and proline metabolism; Benzoate degradation; Betalain biosynthesis; Biosynthesis of 12-, 14- and 16-membered macrolides; Biosynthesis of ansamycins; Biosynthesis of secondary metabolites; Biosynthesis of type II polyketide backbone; Carotenoid biosynthesis; Diterpenoid biosynthesis; Ether lipid metabolism; Fatty acid biosynthesis; Flavonoid biosynthesis; Geraniol degradation; Glycerophospholipid metabolism; Histidine metabolism; Isoquinoline alkaloid biosynthesis; Limonene and pinene degradation; Lysine biosynthesis; Microbial metabolism in diverse environments; Naphthalene degradation; Phenylpropanoid biosynthesis; Propanoate metabolism; Stilbenoid, diarylheptanoid and gingerol biosynthesis; Tropane, piperidine and pyridine alkaloid biosynthesis; Tyrosine metabolism
MetaCyc pathways: (2S,3E)-2-amino-4-methoxy-but-3-enoate biosynthesis; (4Z,7Z,10Z,13Z,16Z)-docosa-4,7,10,13,16-pentaenoate biosynthesis II (4-desaturase); (4Z,7Z,10Z,13Z,16Z)-docosapentaenoate biosynthesis (6-desaturase); (5Z)-dodecenoate biosynthesis I; (Kdo)2-lipid A biosynthesis (P. putida); 2-O-acetyl-3-O-trans-coutarate biosynthesis; 2-deoxy-D-ribose degradation II; 3,3'-thiodipropanoate degradation; 3-phenylpropanoate degradation; 5-N-acetylardeemin biosynthesis; 6-gingerol analog biosynthesis (engineered); 6-methoxymellein biosynthesis; 8-O-methylfusarubin biosynthesis; CMP-N-acetyl-7-O-acetylneuraminate biosynthesis; CMP-diacetamido-8-epilegionaminic acid biosynthesis; CMP-legionaminate biosynthesis I; Escherichia coli serotype O:104 O antigen biosynthesis; Escherichia coli serotype O:127 O antigen biosynthesis; Escherichia coli serotype O:49 O antigen biosynthesis; FR-900098 and FR-33289 antibiotics biosynthesis; L-lysine biosynthesis II; L-threonine degradation I; Spodoptera littoralis pheromone biosynthesis; T-2 toxin biosynthesis; acetylaszonalenin biosynthesis; acinetobactin biosynthesis; acinetoferrin biosynthesis; aclacinomycin biosynthesis; acrylate degradation I; actinorhodin biosynthesis; acylsucrose biosynthesis (Solanum habrochaites); acylsucrose biosynthesis (Solanum pennellii); alcaligin biosynthesis; aloesone biosynthesis I; aloesone biosynthesis II; alpha-cyclopiazonate biosynthesis; amaranthin biosynthesis; anditomin biosynthesis; androstenedione degradation I (aerobic); androstenedione degradation II (anaerobic); anguibactin biosynthesis; ansamitocin P biosynthesis; anthocyanidin 3-malylglucoside biosynthesis (acyl-glucose dependent); anthocyanidin acylglucoside and acylsambubioside biosynthesis; anthocyanidin modification (Arabidopsis); arachidonate biosynthesis I (6-desaturase, lower eukaryotes); arachidonate biosynthesis II (bacteria); arachidonate biosynthesis III (6-desaturase, mammals); arachidonate biosynthesis IV (8-detaturase, lower eukaryotes); aromatic polyketides biosynthesis; aspyridone A biosynthesis; aurachin A, B, C and D biosynthesis; aurachin RE biosynthesis; aurofusarin biosynthesis; autoinducer CAI-1 biosynthesis; avenacin A-1 biosynthesis; avenacin A-2 biosynthesis; avenanthramide biosynthesis; bacillibactin biosynthesis; barbaloin biosynthesis; bassianin and desmethylbassianin biosynthesis; baumannoferrin biosynthesis; benzoate biosynthesis I (CoA-dependent, beta-oxidative); benzoyl-CoA biosynthesis; benzoyl-CoA degradation II (anaerobic); benzoyl-CoA degradation III (anaerobic); bikaverin biosynthesis; bryostatin biosynthesis; caffeoylglucarate biosynthesis; calonectrin biosynthesis; calystegine biosynthesis; candicidin biosynthesis; capsaicin biosynthesis; capsiconiate biosynthesis; chaetoglobosin A biosynthesis; chaxamycin biosynthesis; chloramphenicol biosynthesis; chlorogenic acid biosynthesis I; cholesterol degradation to androstenedione I (cholesterol oxidase); cholesterol degradation to androstenedione II (cholesterol dehydrogenase); cholesterol degradation to androstenedione III (anaerobic); cis-geranyl-CoA degradation; citreoisocoumarin and bikisocoumarin biosynthesis; clavulanate biosynthesis; cocaine biosynthesis; colanic acid (Escherichia coli K12) biosynthesis; colchicine biosynthesis; crotonate fermentation (to acetate and cyclohexane carboxylate); cyanidin 3,7-diglucoside polyacylation biosynthesis; cyanidin dimalonylglucoside biosynthesis; cylindrospermopsin biosynthesis; dTDP-3-acetamido-3,6-dideoxy-alpha-D-glucose biosynthesis; dTDP-alpha-D-ravidosamine and dTDP-4-acetyl-alpha-D-ravidosamine biosynthesis; dapdiamides biosynthesis; daunorubicin biosynthesis; des-methyl avenacin A-1 biosynthesis; diacylglycerol and triacylglycerol biosynthesis; diacylsucrose biosynthesis (Solanum); diadinoxanthin and fucoxanthin biosynthesis; digitoxigenin biosynthesis; dimethylsulfoniopropanoate degradation II (cleavage); docosahexaenoate biosynthesis I (lower eukaryotes); docosahexaenoate biosynthesis II (bacteria); docosahexaenoate biosynthesis III (6-desaturase, mammals); docosahexaenoate biosynthesis IV (4-desaturase, mammals); echinomycin and triostin A biosynthesis; emodin biosynthesis; epoxypseudoisoeugenol-2-methylbutanoate biosynthesis; equisetin biosynthesis; ethylbenzene degradation (anaerobic); eugenol and isoeugenol biosynthesis; fatty acid biosynthesis initiation (mitochondria); fatty acid biosynthesis initiation (plant mitochondria); fatty acid biosynthesis initiation (type II); ferrichrome biosynthesis; flavonol acylglucoside biosynthesis I - kaempferol derivatives; flavonol acylglucoside biosynthesis II - isorhamnetin derivatives; flavonol acylglucoside biosynthesis III - quercetin derivatives; furaneol and mesifurane biosynthesis; fusaric acid biosynthesis; fusaridione A biosynthesis; fusarin C biosynthesis; gallate degradation III (anaerobic); gallotannin biosynthesis; galloylated catechin biosynthesis; gamma-butyrobetaine degradation I; gentiodelphin biosynthesis; glutathione-mediated detoxification II; glycine lipid biosynthesis; grayanate biosynthesis; griseofulvin biosynthesis; guadinomine B biosynthesis; harzianum A and trichodermin biosynthesis; hinokiresinol biosynthesis; holomycin biosynthesis; hydroxycinnamate sugar acid ester biosynthesis; icosapentaenoate biosynthesis I (lower eukaryotes); icosapentaenoate biosynthesis II (6-desaturase, mammals); icosapentaenoate biosynthesis IV (bacteria); icosapentaenoate biosynthesis V (8-desaturase, lower eukaryotes); jadomycin biosynthesis; lampranthin biosynthesis; leinamycin biosynthesis; lipoate biosynthesis and incorporation IV (yeast); lyngbyatoxin biosynthesis; malonate degradation I (biotin-independent); mannosylerythritol lipids biosynthesis; mithramycin biosynthesis; monoacylsucrose biosynthesis (Solanum); mupirocin biosynthesis; mycinamicin biosynthesis; mycobacterial sulfolipid biosynthesis; mycobactin biosynthesis; mycolate biosynthesis; mycolyl-arabinogalactan-peptidoglycan complex biosynthesis; naphthomycin biosynthesis; nivalenol biosynthesis; nystatin biosynthesis; octanoyl-[acyl-carrier protein] biosynthesis (mitochondria, yeast); oleandomycin biosynthesis; palmitate biosynthesis I (type I fatty acid synthase); palmitate biosynthesis II (type II fatty acid synthase); palmitate biosynthesis III; pederin biosynthesis; pelargonidin conjugates biosynthesis; penicillin G and penicillin V biosynthesis; pentagalloylglucose biosynthesis; phaselate biosynthesis; phenolic malonylglucosides biosynthesis; phenylpropanoid biosynthesis; phosalacine biosynthesis; phosphatidylcholine biosynthesis VII; phosphinothricin tripeptide biosynthesis; plumbagin biosynthesis; prodigiosin biosynthesis; pseudomonine biosynthesis; putrebactin biosynthesis; pyoluteorin biosynthesis; pyrrolomycin biosynthesis; resveratrol biosynthesis; rifamycin B biosynthesis; rosamicin biosynthesis; rosmarinic acid biosynthesis I; saframycin A biosynthesis; salinosporamide A biosynthesis; salvianin biosynthesis; sch210971 and sch210972 biosynthesis; septacidin biosynthesis; shisonin biosynthesis; sitosterol degradation to androstenedione; sophorolipid biosynthesis; sorgoleone biosynthesis; stearate biosynthesis II (bacteria and plants); stearate biosynthesis IV; stigma estolide biosynthesis; stipitatate biosynthesis; streptorubin B biosynthesis; streptovaricin biosynthesis; succinoglycan biosynthesis; superpathway of anthocyanin biosynthesis (from cyanidin and cyanidin 3-O-glucoside); superpathway of fatty acid biosynthesis initiation; tabtoxinine-beta-lactam biosynthesis; taxol biosynthesis; tenellin biosynthesis; terminal olefins biosynthesis II; ternatin C3 biosynthesis; tetraacylsucrose biosynthesis (Solanum); tetradecanoate biosynthesis (mitochondria); thiocoraline biosynthesis; triacylsucrose biosynthesis (Solanum); tropane alkaloids biosynthesis; tryptoquialanine biosynthesis; tylosin biosynthesis; vanchrobactin biosynthesis; violdelphin biosynthesis; viridicatumtoxin biosynthesis; yersiniabactin biosynthesis; zwittermicin A biosynthesis